Category: Myeloid
Organism: Homo sapiens
Source: UniProt tissue, tissue

Members (11):
- AKAP13, CMPK2, CSAG2, EPHB4, FYB1, HLA-G, LILRB1, LILRB2, LY75, SETBP1, TMEM9